Reaction: UDP (MNXM1102128) + 1-18:1-2-16:0-digalactosyldiacylglycerol (MNXM13871) = UDP-alpha-D-galactose (MNXM1104754) + 1-(9Z,12Z,15Z-octadecatrienoyl)-2-hexadecanoyl-3-beta-D-galactosyl-sn-glycerol (MNXM9567)
Not balanced or not checked.
Compounds:
- UDP (MNXM1102128; chebi:58223), C9H11N2O12P2, charge -3, SMILES O=C1C=CN([C@@H]2O[C@H](COP(=O)([O-])OP(=O)([O-])[O-])[C@@H](O)[C@H]2O)C(=O)N1
- 1-18:1-2-16:0-digalactosyldiacylglycerol (MNXM13871; metacycM:CPD-8160), C49H90O15, charge 0, SMILES CCCCCCCC/C=C\CCCCCCCC(=O)OC[C@H](CO[C@@H]1O[C@H](CO[C@@H]2O[C@H](CO)[C@H](O)[C@H](O)[C@H]2O)[C@H](O)[C@H](O)[C@H]1O)OC(=O)CCCCCCCCCCCCCCC
- UDP-alpha-D-galactose (MNXM1104754; chebi:66914), C15H22N2O17P2, charge -2, SMILES O=C1C=CN([C@@H]2O[C@H](COP(=O)([O-])OP(=O)([O-])O[C@H]3O[C@H](CO)[C@H](O)[C@H](O)[C@H]3O)[C@@H](O)[C@H]2O)C(=O)N1
- 1-(9Z,12Z,15Z-octadecatrienoyl)-2-hexadecanoyl-3-beta-D-galactosyl-sn-glycerol (MNXM9567; slm:000500541), C43H76O10, charge 0, SMILES CC/C=C\C/C=C\C/C=C\CCCCCCCC(=O)OC[C@H](CO[C@@H]1O[C@H](CO)[C@H](O)[C@H](O)[C@H]1O)OC(=O)CCCCCCCCCCCCCCC

The same reaction in each source database:
- ModelSEED: UDP-galactose + 4 H+ + 1-(9Z,12Z,15Z-octadecatrienoyl)-2-hexadecanoyl-3-O-beta-D-galactosyl-sn-glycerol = UDP + 1-18:1-2-16:0-digalactosyldiacylglycerol

Names: Digalactosyldiacylglycerol synthase; RXN-1225.c.chlamyexp.CPD-8074_CPD-8160; digalactosyldiacylglycerol synthase
EC numbers: 2.4.1.241 (digalactosyldiacylglycerol synthase)
Source identifiers: ModelSEED rxn38935
MetaNetX MNXR182625
